Organism: Rhodospirillales
Source: RegPrecise 3
Regulator type: Transcription factor
Regulation mode: repressor
Genomes: Azospirillum sp. B510 (10 genes); Rhodospirillum rubrum ATCC 11170 (20 genes); Rhodospirillum centenum SW (9 genes)
Most common sites: TTTGACGTTTACGTAAAC, CCTTACCTTTACGTAAAC, CTTTACGTAAACGTCAGG, CATTACGTTTACGTCAAC, GTTTACGTCAACGTCATA, CTTTACGTAAGCGTCAAT

Regulated gene orthologs, most conserved first:
- liuR (Predicted transcriptional regulator LiuR of leucine degradation pathway, MerR family): 2 of 3 genomes (AZL_c00460, RC1_1949)
- acdA (3-ketoacyl-CoA thiolase (EC 2.3.1.16) @ Acetyl-CoA acetyltransferase (EC 2.3.1.9)): 2 of 3 genomes (AZL_c00470, RC1_1948)
- acdB (Enoyl-CoA hydratase (EC 4.2.1.17) / 3,2-trans-enoyl-CoA isomerase (EC 5.3.3.8) / 3-hydroxyacyl-CoA dehydrogenase (EC 1.1.1.35)): 2 of 3 genomes (AZL_c00480, RC1_1947)
- acdH (Acyl-CoA dehydrogenase (EC 1.3.99.3)): 2 of 3 genomes (AZL_c00490, RC1_1946)
- fadD (Long-chain-fatty-acid--CoA ligase (EC 6.2.1.3)): 2 of 3 genomes (AZL_012740, Rru_A3509)
- etfB (Electron transfer flavoprotein, beta subunit): 2 of 3 genomes (AZL_012710, RC1_4110)
- etfA (Electron transfer flavoprotein, alpha subunit): 2 of 3 genomes (AZL_012700, RC1_4109)
- fadL (Long-chain fatty acid transport protein): 1 of 3 genomes (AZL_009620)
- liuA (Isovaleryl-CoA dehydrogenase (EC 1.3.99.10); Butyryl-CoA dehydrogenase (EC 1.3.99.2)): 1 of 3 genomes (Rru_A1948)
- ivdA (Acetyl-CoA C-acyltransferase (EC 2.3.1.16) @ Acetyl-CoA acetyltransferase (EC 2.3.1.9)): 1 of 3 genomes (Rru_A1946)
- csgA (Short-chain dehydrogenase/reductase SDR( EC:1.1.1.184 )): 1 of 3 genomes (Rru_A1945)
- Rru_A1944 (2-hydroxychromene-2-carboxylate isomerase (EC 5.3.99.-)): 1 of 3 genomes (Rru_A1944)
- liuD (Methylcrotonyl-CoA carboxylase carboxyl transferase subunit (EC 6.4.1.4)): 1 of 3 genomes (Rru_A1943)
- liuC (Methylglutaconyl-CoA hydratase (EC 4.2.1.18)): 1 of 3 genomes (Rru_A1942)
- liuB (Methylcrotonyl-CoA carboxylase biotin-containing subunit (EC 6.4.1.4)): 1 of 3 genomes (Rru_A1941)
- liuE (Hydroxymethylglutaryl-CoA lyase (EC 4.1.3.4)): 1 of 3 genomes (Rru_A1940)
- ivdC (Branched-chain acyl-CoA dehydrogenase (EC 1.3.99.12)): 1 of 3 genomes (Rru_A1835)
- ivdE (Enoyl-CoA hydratase [valine degradation] (EC 4.2.1.17)): 1 of 3 genomes (Rru_A1834)
- ivdF (3-hydroxyisobutyrate dehydrogenase (EC 1.1.1.31)): 1 of 3 genomes (Rru_A1833)
- livG (Branched-chain amino acid transport ATP-binding protein LivG (TC 3.A.1.4.1)): 1 of 3 genomes (Rru_A3510)
- livH (High-affinity branched-chain amino acid transport system permease protein LivH (TC 3.A.1.4.1)): 1 of 3 genomes (Rru_A3508)
- livM (Branched-chain amino acid transport system permease protein LivM (TC 3.A.1.4.1)): 1 of 3 genomes (Rru_A3507)
- livK (ABC-type branched-chain amino acid transport systems, periplasmic component): 1 of 3 genomes (Rru_A3506)
- livF (Branched-chain amino acid transport ATP-binding protein LivF (TC 3.A.1.4.1)): 1 of 3 genomes (Rru_A3505)
- paaK (Phenylacetate-coenzyme A ligase (EC 6.2.1.30)): 1 of 3 genomes (Rru_A3504)
- liuR2 (Predicted transcriptional regulator LiuR of leucine degradation pathway, MerR family): 1 of 3 genomes (Rru_A1994)
- paaH (3-hydroxybutyryl-CoA dehydrogenase (EC 1.1.1.157)): 1 of 3 genomes (RC1_4107)

Regulog: LiuR - Rhodospirillales
Biological process: Branched-chain amino acid degradation
Regulator family: MerR
